Regulated operon: ypoP
Organism: Bacillus subtilis 168
Source: DBTBS 4.1

Genes
Genes Synonyms Direction Genome position Function COG ID
ypoP
+ 2288194..2288619 COG1846K

Operon evidence: Genome analysis; upstream and downstream genes are on the opposite strand
Reference: Genbank L77246

Promoters

No Data

Terminator

Terminator sequence Absolute position Position from stop codon Free energy [kcal/mol] Downstream of
AAAAAGCACATACCGATATATAGGTATGTGCTTTTCGCAGTGCTTC
     >>>>>>>>>        <<<<<<<<<
2288626..2288651
7..32
-16.4
ypoP
